MNXR132815: beta-lactamase

Reaction: 6-beta-(1-Hydroxy-1-methylethyl)-penicillanate (MNXM166624) + H2O (WATER) = Substituted beta-amino acid (MNXM740674)
Not balanced or not checked.
EC numbers: 3.5.2.6 (beta-lactamase)

The same reaction in each source database:
- SABIO-RK 6609: H2O + 6-beta-(1-Hydroxy-1-methylethyl)-penicillanate = Substituted beta-amino acid
